# [125I]GTI
Type: synthetic organic

Targets:
5-HT1B receptor [Htr1b] (agonist; pKd 8.9; rat; PMID 1738002, 8361548)
5-HT1D receptor [Htr1d] (agonist, selective; pKd 8.9; rat; PMID 1738002, 8361548)